Reaction: (25R)-3alpha,7alpha,12alpha-trihydroxy-5beta-cholestan-26-oyl-CoA + diphosphate + AMP = ATP + CoA + (25R)-3alpha,7alpha,12alpha-trihydroxy-5beta-cholestan-26-oate
Mass and charge balanced.

The same reaction in each source database:
- BiGG: AMP C10H12N5O7P + Diphosphate + 3alpha,7alpha,12alpha-Trihydroxy-5beta-cholestanoyl-CoA = ATP C10H12N5O13P3 + Coenzyme A + 3alpha,7alpha,12alpha-Trihydroxy-5beta-cholestanoate
- BiGG: AMP C10H12N5O7P + 3alpha,7alpha,12alpha-Trihydroxy-5beta-cholestanoyl-CoA + Diphosphate = Coenzyme A + ATP C10H12N5O13P3 + 3alpha,7alpha,12alpha-Trihydroxy-5beta-cholestanoate
- KEGG: 3alpha,7alpha,12alpha-Trihydroxy-5beta-cholestanoate + ATP + CoA <=> (25R)-3alpha,7alpha,12alpha-Trihydroxy-5beta-cholestan-26-oyl-CoA + AMP + Diphosphate
- MetaCyc: (25R)-3alpha,7alpha,12alpha-trihydroxy-5beta-cholestan-26-oate + ATP + coenzyme A => (25R)-3alpha,7alpha,12alpha-trihydroxy-5beta-cholestanoyl-CoA + AMP + diphosphate
- Rhea: (25R)-3alpha,7alpha,12alpha-trihydroxy-5beta-cholestan-26-oate + ATP + CoA = (25R)-3alpha,7alpha,12alpha-trihydroxy-5beta-cholestan-26-oyl-CoA + AMP + diphosphate
- ModelSEED: ATP + CoA + 3alpha,7alpha,12alpha-Trihydroxy-5beta-cholestanate = PPi + AMP + H+ + (25R)-3alpha,7alpha,12alpha-Trihydroxy-5beta-cholestan-26-oyl-CoA
- VMH: ATP + Coenzyme A + 3alpha,7alpha,12alpha-Trihydroxy-5beta-cholestanoate => AMP + Diphosphate + (25R)-3alpha,7alpha,12alpha-trihydroxy-5beta-cholestan-26-oyl-CoA(4-)
- VMH: Coenzyme A + ATP + 3alpha,7alpha,12alpha-Trihydroxy-5beta-cholestanoate => (25R)-3alpha,7alpha,12alpha-trihydroxy-5beta-cholestan-26-oyl-CoA(4-) + AMP + Diphosphate
- VMH: ATP + Coenzyme A + 3alpha,7alpha,12alpha-Trihydroxy-5beta-cholestanoate => (25R)-3alpha,7alpha,12alpha-trihydroxy-5beta-cholestan-26-oyl-CoA(4-) + AMP + Diphosphate

Names: Cholate Coenzyme A Ligase; Very-long-chain-fatty-acid-CoA ligase; 3alpha,7alpha,12alpha-trihydroxy-5beta-cholestanoate:CoA ligase (AMP-forming); 3alpha,7alpha,12alpha-trihydroxy-5beta-cholestanate-CoA ligase; 3alpha,7alpha,12alpha-trihydroxy-5beta-cholestanate:CoA ligase (AMP-forming); 3alpha,7alpha,12alpha-trihydroxy-5beta-cholestanoate-CoA ligase; 3alpha,7alpha,12alpha-trihydroxy-5beta-cholestanoate-CoA synthetase; 3alpha,7alpha,12alpha-trihydroxy-5beta-cholestanoate:CoA ligase(AMP-forming); 3alpha,7alpha,12alpha-trihydroxy-5beta-cholestanoyl coenzyme A synthetase; BAL; R08733; THCA-CoA ligase; bile acid CoA ligase; bile acid coenzyme A ligase; cholate thiokinase; cholate-CoA ligase; cholate:CoA ligase (AMP-forming); cholic acid:CoA ligase; cholic thiokinase; choloyl coenzyme A synthetase; choloyl-CoA synthetase; cholyl-CoA synthetase; trihydroxycoprostanoyl-CoA synthetase; 6.2.1.29-RXN.r; cholate--CoA ligase
EC numbers: 6.2.1.7 (cholate--CoA ligase)
Source identifiers: BiGG HMR_1627, BiGG VLCSp, BiGG VLCSr, KEGG R08733, MetaCyc 6.2.1.29-RXN, Rhea 22976, ModelSEED rxn14296, ModelSEED rxn19000, VMH HMR_1627, VMH VLCSp, VMH VLCSr
MetaNetX MNXR189012
